Biosynthesis of vancomycin group antibiotics

ModelSEED model template for human. Each reaction is followed by the functional roles that bring it into a model.

O2 + 3,5-Dihydroxyphenylacetyl-CoA <=> CoA + H+ + 3,5-Dihydroxyphenylglyoxylate (rxn04473; conditional)
Pyridoxamine phosphate + 3,5-Dihydroxyphenylglyoxylate <=> Pyridoxal phosphate + 3,5-Dihydroxy-phenylglycine (rxn04483; conditional)
Pyridoxamine phosphate + dTDP 1-ester with (6R)-5,6-dihydro-4-hydroxy-6-methyl-5-oxo-2H-pyran <=> Pyridoxal phosphate + dTDP-3-amino-2,3,6-trideoxy-D-threo-hexopyranos-4-ulose (rxn04480; gapfilling)
S-Adenosyl-L-methionine + dTDP-3-amino-2,3,6-trideoxy-D-threo-hexopyranos-4-ulose <=> S-Adenosyl-homocysteine + H+ + dTDP-3-amino-2,3,6-trideoxy-C-methyl-D-erythro-hexopyranos-4-ulose (rxn04476; gapfilling)
dTDP-3-amino-2,3,6-trideoxy-C-methyl-D-erythro-hexopyranos-4-ulose <=> dTDP-L-4-oxovancosamine (rxn04477; gapfilling)
NADPH + H+ + dTDP-L-4-oxovancosamine <=> NADP + dTDP-L-epivancosamine (rxn04478; gapfilling)
L-Tyrosine + 4-Hydroxybenzoylformate <=> p-hydroxyphenylpyruvate + L-4-Hydroxyphenylglycine (rxn04475; conditional)